GNPTAB (N-acetylglucosamine-1-phosphate transferase, alpha and beta subunits)
Signalling relations curated in SPIKE. Organism: Homo sapiens.

- Interacts with: DISC1 (Y2H) [PMID 17043677, 17145710]